MNXR179695: CUE1 (CAB UNDEREXPRESSED 1); antiporter/ triose-phosphate transporter; GPT2 (glucose-6-phosphate/phosphate translocator 2);PPT1

Reaction: alpha-D-glucose 6-phosphate [side 1] = alpha-D-glucose 6-phosphate [side 2]
Mass and charge balanced. Transport between compartments.
Compounds:
- alpha-D-glucose 6-phosphate (MNXM1105855; chebi:58225), C6H11O9P, charge -2, SMILES O=P([O-])([O-])OC[C@H]1O[C@H](O)[C@H](O)[C@@H](O)[C@@H]1O

The same reaction in each source database:
- ModelSEED rxn31166 (CUE1 (CAB UNDEREXPRESSED 1); antiporter/ triose-phosphate transporter; GPT2 (glucose-6-phosphate/phosphate translocator 2);PPT1; CUE1 (CAB UNDEREXPRESSED 1); GPT2 (glucose-6-phosphate/phosphate translocator 2);PPT1; R_TCP6; antiporter/ triose-phosphate transporter): alpha-D-Glucose 6-phosphate [inside] = alpha-D-Glucose 6-phosphate [outside]
